TMC 126
KEGG compound C15659
Also called: UIC 94003

## Properties
Formula: C28H38N2O8S
Exact mass: 562.2349
Mol weight: 562.68

## Pathways
HIV protease inhibitors (map07218)

## Cross-references
CAS: 206362-00-7
PubChem: 17396648
PDB-CCD: DJR[PDBj]
NIKKAJI: J1.518.203B
